L-methionine biosynthesis via de novo pathway in Methylibium petroleiphilum (strain ATCC BAA-1232 / LMG 22953 / PM1)

Class: Amino-acid biosynthesis

Sub-pathway: O-succinyl-L-homoserine from L-homoserine
Step 1 of 1: Homoserine O-succinyltransferase, gene metXS (Mpe_A3584), UniProt A2SLU8, EC 2.3.1.46
  L-homoserine + succinyl-CoA = O-succinyl-L-homoserine + CoA [RHEA:22008]
  Location: Cytoplasm
  Function: Transfers a succinyl group from succinyl-CoA to L-homoserine, forming succinyl-L-homoserine.
  Evidence for the pathway: by sequence model
